Senp1: innate immunity interactions
Curated in InnateDB. Organism: Mus musculus.

- Irak1 interacts with Senp1 (physical association). anti bait coimmunoprecipitation, epithelial cell, intestine, PMID 23143987